Organism: Shewanella woodyi ATCC 51908
Source: RegPrecise 3
Regulator type: RNA regulatory element
Size: 1 genes in 1 operons
Method: comparative genomics reconstruction; positions are relative to the first gene's start codon

Regulated operons:
- ribB. Element: TAAATTCTCAGGGCG... at -401 (score 52.7). Genes: ribB (Swoo_4764): 3,4-dihydroxy-2-butanone 4-phosphate synthase.

Regulon: FMN regulon
Biological process: Riboflavin biosynthesis
Effector: Flavin mononucleotide
Regulator family: RF00050
Regulog: FMN - Shewanellaceae
